Pou5f2 (MGI:MGI:1922757)
GO-CAM causal activity model. Organism: Mus musculus.

Annotated activities:
- Pou5f2 has sequence-specific DNA binding [PMID 7902581]